Pathway figure: Vascular permeability disruption explored in the proteomes of mouse lungs and human microvascular cells following acute bromine exposure
Paper: Vascular permeability disruption explored in the proteomes of mouse lungs and human microvascular cells following acute bromine exposure. Dylan R. Addis, et al. Am J Physiol Lung Cell Mol Physiol. 2020 Aug 1;319(2):L337-L359. PMC7473936, F12
Possible Homo sapiens genes, matched automatically to the figure's text: RHOC, RHOB, CAT, RHOA, RHOV, SLC9A1, RHOJ, DMPK, CDC42, MSN, PAK1, GIT1, RAC1, LIMK1, RAC2, RAC3, RHO

Caption: Human lung-derived microvascular endothelial cells. Top pathway map following brominated lipids treatment is shown. Human lung microvascular endothelial cells were incubated with vehicle, 2-bromopalmitic acid (10 µM), and 2-bromopalmitaldehyde (10 µM) or their corresponding nonbrominated compounds for 30 min, and cell lysates were prepared as indicated in materials and methods for discovery proteomics analysis. The most significant signaling pathways were then identified using GeneGo MetaCore; these were from the 106 proteins found to be significantly changed in abundance by liquid chromatography-tandem mass spectrometry (; Supplemental Table S6) in addition to immunotargeted proteins for which phosphorylation status or location/disruption were confirmed (immunocytoflourescence and Western blot analysis). The top pathway included cytoskeleton remodeling, regulation of actin cytoskeleton organization by the kinase effectors of Rho GTPases. The primary proteins identified in the pathway shown include α-actinin, ezrin, radixin, and moesin (ERM) proteins, talin, myosin heavy chain (MyHC), RhoA, ROCK, actin cytoskeletal, vinculin, RhoA-related, F-actin cytoskeleton, and moesin (MSN). The figure key can be found in Supplemental Fig. S1.
